Regulon: BgrT4 regulon
Organism: Bifidobacterium dentium Bd1
Source: RegPrecise 3
Regulator type: Transcription factor
Size: 6 genes in 4 operons
Method: comparative genomics reconstruction; positions are relative to the first gene's start codon
Biological process: Beta-glucosides utilization
Regulator family: TetR
Regulator locus tag: BDP_0207, BDP_1682
Regulog: BgrT4 - Bifidobacteriaceae

Regulated operons:
- bgrT4. Site: AGTAACTGCTTAGTTAAA at -123 (score 6). Genes: bgrT4 (BDP_1682): Predicted beta-glucoside specific transcriptional regulator, TetR family.
- bglT. Site: TTTAACTAAGCAGTTACT at -221 (score 6). Genes: bglT (BDP_1681): Predicted beta-glucoside permease, MFS family.
- bglY-xynB. Site: TTTAACTAAGTAGTTACT at -60 (score 6). Genes: bglY (BDP_1678): Glucan 1,3-beta-glucosidase precursor (EC 3.2.1.58); xynB (BDP_1677): Beta-xylosidase (EC 3.2.1.37).
- bglX4-bglT4. Sites: ATTAACTACGTAGTTAAT at -102 (score 6); ATTAACTATGTAGTTAAT at -60 (score 5.7). Genes: bglX4 (BDP_0208): Beta-glucosidase (EC 3.2.1.21); bglT4 (BDP_0209): Predicted beta-glucoside permease, MFS family.
